oxeladin
Mus musculus, Comparative Toxicogenomics Database, MeSH C005461

Effects on cell and tissue processes:
- [Dextran Sulfate affects carboxylic acid metabolic process] which results in decreased abundance of oxeladin, in Testis (PMID 35093514)
